MNXR206355: reaction in the MetaNetX namespace

Reaction: L-lysine + L-phenylalanine + L-tyrosine = Phenylalanyl-Tyrosinyl-Lysine + 2 H2O
Mass and charge balanced.
Compounds:
- L-lysine (MNXM1364268; chebi:32551), C6H15N2O2, charge 1, SMILES [NH3+]CCCC[C@H]([NH3+])C(=O)[O-]
- L-phenylalanine (MNXM741664; chebi:58095), C9H11NO2, charge 0, SMILES [NH3+][C@@H](CC1=CC=CC=C1)C(=O)[O-]
- L-tyrosine (MNXM76; chebi:58315), C9H11NO3, charge 0, SMILES [NH3+][C@@H](CC1=CC=C(O)C=C1)C(=O)[O-]
- Phenylalanyl-Tyrosinyl-Lysine (MNXM1560726; vmhM:phetyrlys), C24H33N4O5, charge 1, SMILES NC(CC1=CC=CC=C1)C(O)=NC(CC1=CC=C(O)C=C1)C(O)=NC(CCCC[NH3+])C(=O)O
- H2O (WATER; mnx:WATER), H2O, charge 0, SMILES [H]O[H]

The same reaction in each source database:
- VMH PHETYRLYSr: 2 Water + Phenylalanyl-Tyrosinyl-Lysine => L-lysine + L-tyrosine + L-phenylalanine
